LSM-1131
Type: chemical
Organism: Homo sapiens
Identifier: CHEBI:91398

Targets:
- LSM-1131 (chemical) down-regulates MET by chemical inhibition. Other